L-methionine biosynthesis via de novo pathway in Bacillus cereus (strain ZK / E33L)

Class: Amino-acid biosynthesis

Sub-pathway: L-methionine from L-homocysteine (MetE route)
Step 1 of 1: 5-methyltetrahydropteroyltriglutamate--homocysteine methyltransferase, gene metE (BCE33L3760), UniProt Q635S6, EC 2.1.1.14
  5-methyltetrahydropteroyltri-L-glutamate + L-homocysteine = tetrahydropteroyltri-L-glutamate + L-methionine [RHEA:21196]
  Cofactors: Zn(2+)
  Evidence for the pathway: by sequence model

Sub-pathway: O-acetyl-L-homoserine from L-homoserine
Step 1 of 1: Homoserine O-acetyltransferase, gene metAA (BCE33L5103), UniProt Q630J5, EC 2.3.1.31
  L-homoserine + acetyl-CoA = O-acetyl-L-homoserine + CoA [RHEA:13701]
  Location: Cytoplasm
  Evidence for the pathway: by sequence model
